# FOXF2 (forkhead box F2)

Organism: Homo sapiens
Source: OmniPath curated transcription factor targets

Targets, with the resources that list them (9):
- BAMBI (BMP and activin membrane bound inhibitor): CollecTRI, DoRothEA, TRRUST; PMID 19562724
- CXCL12 (C-X-C motif chemokine ligand 12): CollecTRI, DoRothEA, TRRUST; PMID 19562724
- IRF2BPL (interferon regulatory factor 2 binding protein like): CollecTRI, SIGNOR; PMID 29374064
- ITGB1 (integrin subunit beta 1): CollecTRI, DoRothEA, TRRUST; PMID 19562724
- MT1E (metallothionein 1E): CollecTRI, DoRothEA, TRRUST; PMID 19562724
- MT1F (metallothionein 1F): CollecTRI, DoRothEA, TRRUST; PMID 19562724
- PDGFA (platelet derived growth factor subunit A): CollecTRI, DoRothEA, TRRUST; PMID 19562724
- PSG7 (pregnancy specific beta-1-glycoprotein 7): CollecTRI, DoRothEA, TRRUST; PMID 19562724
- WASF2 (WASP family member 2): CollecTRI, DoRothEA, TRRUST; PMID 19562724
